# Cycotiamine hydrochloride (JAN)
KEGG drug D01457

[Properties]
* Formula: C13H16N4O3S. HCl
* Exact mass: 344.0710
* Mol weight: 344.82

[Efficacy]
* Supplement (vitamin B1)

[Classification]
* Risk category of Japanese OTC drugs > Third-class OTC drugs > Inorganic and organic chemicals > Cycotiamine hydrochloride

[Comment]
* Vitamin B1 derivative

[Cross-references]
* CAS: 19488-19-8
* PubChem: 7848520
* ChEBI: 31449
* LigandBox: D01457
